MNXR140693: long-chain-acyl-CoA dehydrogenase

Reaction: (2E,9Z)-octadecadienoyl-CoA (MNXM1101947) + a reduced electron-transfer flavoprotein (MNXM2229) = (9Z)-octadecenoyl-CoA (MNXM1364155) + an oxidized electron-transfer flavoprotein (MNXM53428)
Not balanced or not checked.
Compounds:
- (2E,9Z)-octadecadienoyl-CoA (MNXM1101947; chebi:77553), C39H62N7O17P3S, charge -4, SMILES CCCCCCCC/C=C\CCCCC/C=C/C(=O)SCCNC(=O)CCNC(=O)[C@H](O)C(C)(C)COP(=O)([O-])OP(=O)([O-])OC[C@H]1O[C@@H](N2C=NC3=C2N=CN=C3N)[C@H](O)[C@@H]1OP(=O)([O-])[O-]
- a reduced electron-transfer flavoprotein (MNXM2229; metacycM:ETF-Reduced), C13H13N4O2*, charge 0, SMILES [*]CN1C2=C(C=C(C)C(C)=C2)NC2=C1NC(=O)NC2=O
- (9Z)-octadecenoyl-CoA (MNXM1364155; chebi:57387), C39H64N7O17P3S, charge -4, SMILES CCCCCCCC/C=C\CCCCCCCC(=O)SCCNC(=O)CCNC(=O)[C@H](O)C(C)(C)COP(=O)([O-])OP(=O)([O-])OC[C@H]1O[C@@H](N2C=NC3=C2N=CN=C3N)[C@H](O)[C@@H]1OP(=O)([O-])[O-]
- an oxidized electron-transfer flavoprotein (MNXM53428; metacycM:ETF-Oxidized), C13H10N4O2*, charge -1, SMILES [*]CN1C2=CC(C)=C(C)C=C2N=C2C(=O)[N-]C(=O)N=C21
EC numbers: 1.3.8.8 (long-chain-acyl-CoA dehydrogenase)

The same reaction in each source database:
- MetaCyc RXN-17775: oleoyl-CoA + an oxidized electron-transfer flavoprotein + H+ => (2E,9Z)-octadec-2,9-enoyl-CoA + a reduced electron-transfer flavoprotein
- ModelSEED rxn46242: H+ + cis-octadec-9-enoyl-coa + ETF-Oxidized = ETF-Reduced + (2E,9Z)-octadecenoyl-CoA
